Rabelomycin <=> 11-Deoxylandomycinone
KEGG reaction R09346

## Equation
Rabelomycin <=> 11-Deoxylandomycinone

## Compounds
- Rabelomycin (C12402, C19H14O6)
- 11-Deoxylandomycinone (C18682, C19H14O5)

## Substrate-product pairs
- Rabelomycin / 11-Deoxylandomycinone (RC02489)

## Pathways
- Biosynthesis of type II polyketide products (map01057)
- Biosynthesis of secondary metabolites (map01110)

## Orthologs
- bifunctional oxygenase/reductase (lndM2, K15930)

## Comment
- bifunctional oxygenase-reductase, lndM2
